microRNA: hsa-miR-99a-5p
Species: Homo sapiens
Database: DIANA-TarBase

Experimentally supported targets (41):
ADO, AP1AR, ATP5F1E, ATP5MC3, BAZ2A, BMS1, CASP3, CFLAR, COPS7B, DCAF10, DHX32, DLD, DLG5, DNAJC5, DPM1, EEF1A2, FAM171B, GCSAM, GMDS, GOLGA3, GTF2H2C, GXYLT1, HEMK2, HNRNPL, IGF1R,
LMAN2, LRIG3, LRRC8B, METTL23, MRTFB, NFKBID, NFU1, POGK, PSMD1, RAB2A, RCBTB1, RPS26, TNRC6B, UBB, VLDLR, ZNF217
